MNXR199758: reaction in the MetaNetX namespace

Reaction: an L-cysteinyl-[PCP2 domain within HctF NRPS] + hectochlorin intermediate-[HctF NRPS] 1 + NADP(+) = a holo PCP2 domain within [HctE NRPS] + hectochlorin intermediate-[HctF NRPS] 2 + 2 H(+) + NADPH + H2O
Mass and charge balanced.

The same reaction in each source database:
- MetaCyc RXN-23066: hectochlorin intermediate-[HctF NRPS] 1 + an L-cysteinyl-[PCP2 domain within HctF NRPS] + NADP+ => a holo PCP2 domain within [HctE NRPS] + hectochlorin intermediate-[HctF NRPS] 2 + H2O + NADPH + 2 H+
